GalR regulon
Bacteroides fragilis NCTC 9343, RegPrecise 3

Biological process: Galactose utilization
Effector: Galactose
Regulator family: GntR/Others
Regulator locus tag: BF0315
Regulog: GalR - Bacteroidaceae
Regulator type: Transcription factor
Size: 1 genes in 1 operons
Method: comparative genomics reconstruction; positions are relative to the first gene's start codon

Regulated operons:
Operon galR
  Site: ACTGATACGAACTGGTA at -115 (score 6.3)
  galR (BF0315): Transcriptional regulator, GntR family
